Taffi2014 - Extension of metabolic reconstruction of Pseudomonas putida KT2440 with aerobic pathway of PCBs degradation (BioModels MODEL1407250000): Folate Biosynthesis
Organism: Pseudomonas putida
11 reactions and 10 genes.

1. GTP cyclohydrolase I (GTPCI), EC 3.5.4.16
   GTP + H2O => 2-Amino-4-hydroxy-6-(erythro-1,2,3-trihydroxypropyl)dihydropteridine triphosphate + Formate + H+  (cytoplasm)
   Genes: (PP_2512) or (PP_1823)
   Evidence: PMID 12534463

2. Dihydroneopterin triphosphate pyrophosphatase (DNTPPA), EC 3.6.1.67
   2-Amino-4-hydroxy-6-(erythro-1,2,3-trihydroxypropyl)dihydropteridine triphosphate + H2O => Dihydroneopterin monophosphate + H+ + Diphosphate  (cytoplasm)
   Genes: (PP_5139) or (PP_4261)
   Evidence: PMID 12534463

3. Dihydroneopterin monophosphate dephosphorylase (DNMPPA), EC 3.6.1, 3.6.1.-
   Dihydroneopterin monophosphate + H2O => Dihydroneopterin + Phosphate  (cytoplasm)
   Genes: (PP_4261) or (PP_5139)
   Evidence: PMID 12534463

4. dihydroneopterin aldolase (DHNPA), EC 4.1.2.25
   Dihydroneopterin => 2-Amino-4-hydroxy-6-hydroxymethyl-7,8-dihydropteridine + Glycolaldehyde + H+  (cytoplasm)
   Genes: PP_0392
   Evidence: PMID 12534463

5. dihydropteroate synthase (DHPS), EC 2.5.1.15
   2-Amino-4-hydroxy-6-hydroxymethyl-7,8-dihydropteridine + 4-Aminobenzoate => Dihydropteroate + H2O  (cytoplasm)
   Genes: PP_4717
   Evidence: PMID 12534463

6. dihydrofolate synthase (DHFS), EC 6.3.2.12
   ATP + Dihydropteroate + L-Glutamate => ADP + 7,8-Dihydrofolate + H+ + Phosphate  (cytoplasm)
   Genes: PP_1997
   Evidence: PMID 12534463

7. 2-amino-4-hydroxy-6-hydroxymethyldihydropteridine diphosphokinase (HPPK), EC 2.7.6.3
   2-Amino-4-hydroxy-6-hydroxymethyl-7,8-dihydropteridine + ATP => 2-Amino-4-hydroxy-6-hydroxymethyl-7,8-dihydropteridine diphosphate + AMP + H+  (cytoplasm)
   Genes: PP_4698
   Evidence: PMID 12534463

8. dihydropteroate synthase (FOLD3), EC 2.5.1.15
   2-Amino-4-hydroxy-6-hydroxymethyl-7,8-dihydropteridine diphosphate + 4-Aminobenzoate => Dihydropteroate + Diphosphate  (cytoplasm)
   Genes: PP_4717
   Evidence: PMID 12534463

9. Glycolaldehyde dehydrogenase (GCALDD), EC 1.2.1.21
   Glycolaldehyde + H2O + NAD+ => Glycolate + 2 H+ + NADH  (cytoplasm)

10. pabb (PABB), EC 2.6.1.85
   chorismate + Ammonium => 4-amino-4-deoxychorismate + H2O  (cytoplasm)
   Genes: PP_2329
   Evidence: PMID 12534463

11. 4-aminobenzoate synthase (ADCL), EC 4.1.3.38
   4-amino-4-deoxychorismate => 4-Aminobenzoate + H+ + Pyruvate  (cytoplasm)
   Genes: PP_1917
   Evidence: PMID 12534463

Genes: PP_1917, PP_1997, PP_0392, PP_4717, PP_4261, PP_5139, PP_2512, PP_1823, PP_4698, PP_2329